A compound

Properties
- Formula: C9H14O7
- Exact mass: 234.0740
- Mol weight: 234.20

Reactions
- 2-Oxopimelate + Acetyl-CoA + H2O <=> this compound + CoA (R08332, EC 2.3.3.-)
- this compound <=> (-)-threo-Iso(homo)3-citrate (R10394, EC 4.2.1.114)
- this compound <=> cis-(Homo)3-aconitate + H2O (R10395, EC 4.2.1.114)

Pathways
- Methane metabolism (map00680)
- Metabolic pathways (map01100)
- Microbial metabolism in diverse environments (map01120)
- 2-Oxocarboxylic acid metabolism (map01210)
- Biosynthesis of cofactors (map01240)

Modules
- 2-Oxocarboxylic acid chain extension, 2-oxoglutarate => 2-oxoadipate => 2-oxopimelate => 2-oxosuberate (M00608)

Name of this compound: (R)-(Homo)3-citrate
KEGG compound C16598
Also called: (R)-2-Hydroxy-1,2,6-hexanetricarboxylate; (R)-2-Hydroxy-1,2,6-hexanetricarboxylic acid

Cross-references
- PubChem: 51090925
- NIKKAJI: J2.804.053I
